Decrease, Digestion of old cuticle
Key event 996, AOP-Wiki

Level of organisation: Organ
Upstream events: Inhibition, Chitinase; Inhibition, Chitobiase
Downstream events: Increase, Premature molting

Part of:
- Chitinase inhibition leading to mortality (AOP 358, as key event)
- Chitobiase inhibition leading to mortality (AOP 359, as key event)